Organism: Homo sapiens
Category: Drug Action

Compounds and other labels in the diagram:
Levetiracetam

Pathway: Levetiracetam Drug Metabolism Action Pathway (PW145289)